ECHS1 (enoyl-CoA hydratase, short chain 1)
Homo sapiens, PhosphoSitePlus regulatory sites

Protein type: Amino Acid Metabolism - lysine degradation; Amino Acid Metabolism - tryptophan; Amino Acid Metabolism - valine, leucine and isoleucine degradation; Carbohydrate Metabolism - butanoate; Carbohydrate Metabolism - propanoate; EC 4.2.1.17; Lipid Metabolism - fatty acid; Lipid Metabolism - fatty acid elongation in mitochondria; Lyase; Mitochondrial; Other Amino Acids Metabolism - beta-alanine; Secondary Metabolites Metabolism - limonene and pinene degradation
UniProt: P30084

Modified sites with a known effect (1):
- K101 acetylation: FAAGADIkEMQNLSF | domain ECH_1 | function: protein degradation; ubiquitination; intracellular localization; enzymatic activity, inhibited | process: carcinogenesis, induced; signaling pathway regulation | note: activates mTOR signaling | PMID 28878358
